serine/threonine protein kinase YpkA
KEGG ortholog K23472
Symbol: ypkA, yopO
EC: 2.7.11.1

[Pathways]
  Yersinia infection (map05135)

[Networks]
  Yersinia (nt06183)
  Yersinia YpkA to IGG-FCGR-RAC signaling pathway (N01103)
  Yersinia YpkA to LPA-GNAQ-RhoA signaling pathway (N01105)

[Functional classification]
  KEGG Orthology (KO) > Brite Hierarchies > Protein families: metabolism > Protein kinases
  Enzymes > 2. Transferases > 2.7  Transferring phosphorus-containing groups > 2.7.11  Protein-serine/threonine kinases > 2.7.11.1  non-specific serine/threonine protein kinase
  Protein kinases > Serine/threonine kinases: Other > Bacterial family

[Cross-references]
  COG: COG0515

[References]
  Barz C et al. The Yersinia Ser/Thr protein kinase YpkA/YopO directly interacts with the small GTPases RhoA and Rac-1. FEBS Lett 482:139-43 (2000) doi:10.1016/S0014-5793(00)02045-7
